# deamido-NAD+:L-glutamine amido-ligase (AMP-forming)
KEGG reaction R00257

[Equation]
ATP + Deamino-NAD+ + L-Glutamine + H2O <=> AMP + Diphosphate + NAD+ + L-Glutamate

[Compounds]
H2O (C00001, H2O)
ATP (C00002, C10H16N5O13P3)
NAD+ (C00003, C21H28N7O14P2)
Diphosphate (C00013, H4P2O7)
AMP (C00020, C10H14N5O7P)
L-Glutamate (C00025, C5H9NO4)
L-Glutamine (C00064, C5H10N2O3)
Deamino-NAD+ (C00857, C21H27N6O15P2)

[Substrate-product pairs]
L-Glutamate / L-Glutamine (RC00010)
NAD+ / Deamino-NAD+ (RC00100)

[Pathways]
Nicotinate and nicotinamide metabolism (map00760)
Metabolic pathways (map01100)
Biosynthesis of cofactors (map01240)

[Modules]
NAD biosynthesis, aspartate => quinolinate => NAD (M00115)
NAD biosynthesis, tryptophan => quinolinate => NAD (M00912)

[Enzymes]
NAD+ synthase (glutamine-hydrolysing) (EC 6.3.5.1)

[Orthologs]
NAD+ synthase (glutamine-hydrolysing) (NADSYN1, QNS1, K01950): human NADSYN1; budding yeast QNS1; Arabidopsis AT1G55090

[Cross-references]
RHEA: 24387
